MNXR191319: cholestanetriol 26-monooxygenase

Reaction: 3alpha,7alpha-Dihydroxy-5beta-cholestanate (MNXM1107210) + 2 an oxidized adrenodoxin (MNXM1195) + H2O (WATER) = (25R)-3alpha,7alpha-dihydroxy-5beta-cholestan-26-al (MNXM1174) + 2 H(+) (MNXM1) + O2 (MNXM735438) + 2 a reduced  adrenodoxin (MNXM804)
Mass and charge balanced.
Compounds:
- 3alpha,7alpha-Dihydroxy-5beta-cholestanate (MNXM1107210; keggC:C04554), C27H46O4, charge 0, SMILES CC(CCC[C@@H](C)C1CCC2C3C(CC[C@@]21C)[C@@]1(C)CC[C@@H](O)C[C@H]1C[C@H]3O)C(=O)O
- an oxidized adrenodoxin (MNXM1195; metacycM:Oxidized-adrenal-ferredoxins), Fe2S2*8, charge 2, SMILES [*][*][Fe+3]1([*][*])[S-2][Fe+3]([*][*])([*][*])[S-2]1
- H2O (WATER; mnx:WATER), H2O, charge 0, SMILES [H]O[H]
- (25R)-3alpha,7alpha-dihydroxy-5beta-cholestan-26-al (MNXM1174; metacycM:CPD-10587), C27H46O3, charge 0, SMILES C[C@H](CCC[C@@H](C)C=O)[C@H]1CC[C@H]2[C@@H]3[C@H](O)C[C@@H]4C[C@H](O)CC[C@]4(C)[C@H]3CC[C@]12C
- H(+) (MNXM1; mnx:PROTON), H, charge 1, SMILES [H+]
- O2 (MNXM735438; chebi:15379), O2, charge 0, SMILES O=O
- a reduced  adrenodoxin (MNXM804; metacycM:Reduced-adrenal-ferredoxins), Fe2S2*8, charge 1, SMILES [*][*][Fe+2]1([*][*])[S-2][Fe+3]([*][*])([*][*])[S-2]1
EC numbers: 1.14.15.15 (cholestanetriol 26-monooxygenase)

The same reaction in each source database:
- KEGG R08760: 3alpha,7alpha-Dihydroxy-5beta-cholestan-26-al + Oxygen + 2 H+ + 2 Reduced adrenal ferredoxin <=> 3alpha,7alpha-Dihydroxy-5beta-cholestanate + H2O + 2 Oxidized adrenal ferredoxin
